UDP-N-acetyl-alpha-D-glucosamine biosynthesis in Escherichia coli (strain K12 / DH10B)

Class: Nucleotide-sugar biosynthesis

Sub-pathway: N-acetyl-alpha-D-glucosamine 1-phosphate from alpha-D-glucosamine 6-phosphate (route II)
Step 2 of 2: Bifunctional protein GlmU, gene glmU (ECDH10B_3917), UniProt B1X9V8, EC 2.7.7.23, 2.3.1.157
  alpha-D-glucosamine 1-phosphate + acetyl-CoA = N-acetyl-alpha-D-glucosamine 1-phosphate + CoA + H(+) [RHEA:13725]
  N-acetyl-alpha-D-glucosamine 1-phosphate + UTP + H(+) = UDP-N-acetyl-alpha-D-glucosamine + diphosphate [RHEA:13509]
  Cofactors: Mg(2+)
  Location: Cytoplasm
  Function: Catalyzes the last two sequential reactions in the de novo biosynthetic pathway for UDP-N-acetylglucosamine (UDP-GlcNAc). The C-terminal domain catalyzes the transfer of acetyl group from acetyl coenzyme A to glucosamine-1-phosphate (GlcN-1-P) to produce N-acetylglucosamine-1-phosphate (GlcNAc-1-P), which is converted into UDP-GlcNAc by the transfer of uridine 5-monophosphate (from uridine 5-triphosphate), a reaction catalyzed by the N-terminal domain.
  Evidence for the pathway: by sequence model

Sub-pathway: UDP-N-acetyl-alpha-D-glucosamine from N-acetyl-alpha-D-glucosamine 1-phosphate
Step 1 of 1: Bifunctional protein GlmU, gene glmU (ECDH10B_3917), UniProt B1X9V8, EC 2.7.7.23, 2.3.1.157
  alpha-D-glucosamine 1-phosphate + acetyl-CoA = N-acetyl-alpha-D-glucosamine 1-phosphate + CoA + H(+) [RHEA:13725]
  N-acetyl-alpha-D-glucosamine 1-phosphate + UTP + H(+) = UDP-N-acetyl-alpha-D-glucosamine + diphosphate [RHEA:13509]
  Cofactors: Mg(2+)
  Location: Cytoplasm
  Evidence for the pathway: by sequence model
